SynGO synapse annotation of Mib2
GO-CAM causal activity model. Organism: Rattus norvegicus.
Rationale: Figure 6: confocal imaging of immunofluorescence labeling for Mind Bomb-2 (MIB2) and PSD-95 (DLG4) in cultured rat hippocampal neurons showed partial co-localization. Figure 7: Mib2 associates with the NR2B subunit in the hippocampus. "forskolin treatment resulted in an increase in NR2B phosphorylation (lanes 1 versus 2, top panel), and a corresponding increase in Mib2 co-immunoprecipitation with the NR2B subunit (lanes 1 versus 2, bottom panel). Similar results were obtained when KCl was added at the last 5 min of forskolin treatment to mimic brief neuronal stimulation (Fig. 7, lanes 3 versus 1 and 2). Together these results suggest that in the hippocampus, Mib2 binds NR2B in an activity-dependent manner.". Experimental description: M&M: "For the preparation of primary hippocampal neurons, newborn rats (P0) were decapitated, and hippocampi were dissected bilaterally. " antibody: "Affinity-purified rabbit polyclonal sera directed against a peptide sequence of mouse Mib2 (amino acids (aa) 429 - 443) was generated by New England Peptide (Gardner, MA) (Supplemental Fig. S1). Anti-Mib2 (mouse) antibodies were from Abnova (Taipei, Taiwan)."

Annotated activities:
1. activity of Mib2 [cell-based assay, confocal microscopy, direct assay, immunodetection assay: PMID 17962190]
   occurs in: postsynapse (part of glutamatergic synapse (part of hippocampal formation)) [PMID 17962190]

Gene products: Mib2